Pathway: L-histidine biosynthesis
Organism: Prochlorococcus marinus (strain NATL1A)

Class: Amino-acid biosynthesis

Sub-pathway: L-histidine from 5-phospho-alpha-D-ribose 1-diphosphate
Step 1 of 9: ATP phosphoribosyltransferase, gene hisG (NATL1_06151), UniProt A2C117, EC 2.4.2.17
  1-(5-phospho-beta-D-ribosyl)-ATP + diphosphate = 5-phospho-alpha-D-ribose 1-diphosphate + ATP [RHEA:18473]
  Location: Cytoplasm
  Function: Catalyzes the condensation of ATP and 5-phosphoribose 1-diphosphate to form N'-(5'-phosphoribosyl)-ATP (PR-ATP). Has a crucial role in the pathway because the rate of histidine biosynthesis seems to be controlled primarily by regulation of HisG enzymatic activity.
  Evidence for the pathway: by sequence model
Step 1 of 9: ATP phosphoribosyltransferase regulatory subunit, gene hisZ (NATL1_09801), UniProt A2C228
  Location: Cytoplasm
  Function: Required for the first step of histidine biosynthesis. May allow the feedback regulation of ATP phosphoribosyltransferase activity by histidine.
  Evidence for the pathway: by sequence model
Step 4 of 9: 1-(5-phosphoribosyl)-5-[(5-phosphoribosylamino)methylideneamino] imidazole-4-carboxamide isomerase, gene hisA (NATL1_08361), UniProt A2C1N4, EC 5.3.1.16
  1-(5-phospho-beta-D-ribosyl)-5-[(5-phospho-beta-D-ribosylamino)methylideneamino]imidazole-4-carboxamide = 5-[(5-phospho-1-deoxy-D-ribulos-1-ylimino)methylamino]-1-(5-phospho-beta-D-ribosyl)imidazole-4-carboxamide [RHEA:15469]
  Location: Cytoplasm
  Evidence for the pathway: by sequence model
Step 5 of 9: Imidazole glycerol phosphate synthase subunit HisF, gene hisF (NATL1_04831), UniProt A2C0N7, EC 4.3.2.10
  5-[(5-phospho-1-deoxy-D-ribulos-1-ylimino)methylamino]-1-(5-phospho-beta-D-ribosyl)imidazole-4-carboxamide + L-glutamine = D-erythro-1-(imidazol-4-yl)glycerol 3-phosphate + 5-amino-1-(5-phospho-beta-D-ribosyl)imidazole-4-carboxamide + L-glutamate + H(+) [RHEA:24793]
  Location: Cytoplasm
  Function: IGPS catalyzes the conversion of PRFAR and glutamine to IGP, AICAR and glutamate. The HisF subunit catalyzes the cyclization activity that produces IGP and AICAR from PRFAR using the ammonia provided by the HisH subunit.
  Evidence for the pathway: by sequence model
Step 6 of 9: Imidazoleglycerol-phosphate dehydratase, gene hisB (NATL1_03611), UniProt A2C0B5, EC 4.2.1.19
  D-erythro-1-(imidazol-4-yl)glycerol 3-phosphate = 3-(imidazol-4-yl)-2-oxopropyl phosphate + H2O [RHEA:11040]
  Location: Cytoplasm
  Evidence for the pathway: by sequence model
